uncharacterized protein
KEGG ortholog K09801

## Functional classification
  KEGG Orthology (KO) > Not Included in Pathway or Brite > Poorly characterized > Function unknown

## Genes in model organisms
  Escherichia coli K-12 MG1655: yfjF
  Pseudomonas aeruginosa PAO1: PA4766

## Cross-references
  COG: COG2914
